Genetically defined pathway for ethylene signal transduction
Mechanisms of signal transduction by ethylene: overlapping and non-overlapping signalling roles in a receptor family. Samina N. Shakeel, et al. AoB Plants. 2013;5:plt010. PMC3611092, F1

Genetically defined pathway for ethylene signal transduction. Genes in the primary signal transduction pathway are shown. The order of action is based on double-mutant analysis.

Possible Homo sapiens genes, matched automatically to the figure's text: THRA, THRB, SLC31A1, MECR
